JUND-FOSB-SMAD3-SMAD4 complex

Organism: Homo sapiens

Subunits:
Protein fosB (FOSB, UniProt P53539). FosB interacts with Jun proteins enhancing their DNA binding activity.
Transcription factor jun-D (JUND, UniProt P17535). Transcription factor binding AP-1 sites.
Mothers against decapentaplegic homolog 3 (SMAD3, UniProt P84022). Receptor-regulated SMAD (R-SMAD) that is an intracellular signal transducer and transcriptional modulator activated by TGF-beta (transforming growth factor) and activin type 1 receptor kinases. Binds the TRE element in the promoter region of many genes that are regulated by TGF-beta and, on formation of the SMAD3/SMAD4 complex, activates transcription. Also can form a SMAD3/SMAD4/JUN/FOS complex at the AP-1/SMAD site to regulate TGF-beta-mediated transcription. Has an inhibitory effect on wound healing probably by modulating both growth and migration of primary keratinocytes and by altering the TGF-mediated chemotaxis of monocytes. This effect on wound healing appears to be hormone-sensitive. Regulator of chondrogenesis and osteogenesis and inhibits early healing of bone fractures. Positively regulates PDPK1 kinase activity by stimulating its dissociation from the 14-3-3 protein YWHAQ which acts as a negative regulator.
Mothers against decapentaplegic homolog 4 (SMAD4, UniProt Q13485). In muscle physiology, plays a central role in the balance between atrophy and hypertrophy. When recruited by MSTN, promotes atrophy response via phosphorylated SMAD2/4. MSTN decrease causes SMAD4 release and subsequent recruitment by the BMP pathway to promote hypertrophy via phosphorylated SMAD1/5/8. Acts synergistically with SMAD1 and YY1 in bone morphogenetic protein (BMP)-mediated cardiac-specific gene expression. Binds to SMAD binding elements (SBEs) (5'-GTCT/AGAC-3') within BMP response element (BMPRE) of cardiac activating regions (By similarity). Common SMAD (co-SMAD) is the coactivator and mediator of signal transduction by TGF-beta (transforming growth factor). Component of the heterotrimeric SMAD2/SMAD3-SMAD4 complex that forms in the nucleus and is required for the TGF-mediated signaling. Promotes binding of the SMAD2/SMAD4/FAST-1 complex to DNA and provides an activation function required for SMAD1 or SMAD2 to stimulate transcription. Component of the multimeric SMAD3/SMAD4/JUN/FOS complex which forms at the AP1 promoter site; required for synergistic transcriptional activity in response to TGF-beta. May act as a tumor suppressor. Positively regulates PDPK1 kinase activity by stimulating its dissociation from the 14-3-3 protein YWHAQ which acts as a negative regulator.